Reaction: (R)-carnitine (MNXM1105737) + CO2 (MNXM13) + succinate (MNXM25) = 2-oxoglutarate (MNXM1368744) + O2 (MNXM735438) + Gamma-butyrobetaine (MNXM738926)
Not balanced or not checked.
Compounds:
- (R)-carnitine (MNXM1105737; chebi:16347), C7H15NO3, charge 0, SMILES C[N+](C)(C)C[C@H](O)CC(=O)[O-]
- CO2 (MNXM13; chebi:16526), CO2, charge 0, SMILES O=C=O
- succinate (MNXM25; chebi:30031), C4H4O4, charge -2, SMILES O=C([O-])CCC(=O)[O-]
- 2-oxoglutarate (MNXM1368744; chebi:16810), C5H4O5, charge -2, SMILES O=C([O-])CCC(=O)C(=O)[O-]
- O2 (MNXM735438; chebi:15379), O2, charge 0, SMILES O=O
- Gamma-butyrobetaine (MNXM738926; biggM:gbbtn)

The same reaction in each source database:
- BiGG: CO2 CO2 + L-Carnitine + Succinate = 2-Oxoglutarate + O2 O2 + Gamma-butyrobetaine

Names: Gamma-butyrobetaine dioxygenase

Source identifiers: BiGG GBBOX_m
MetaNetX MNXR157520
